Impact of Vitamin D Supplementation on Inflammatory Markers’ Levels in Obese Patients
Impact of Vitamin D Supplementation on Inflammatory Markers’ Levels in Obese Patients. Michał Wiciński, et al. Curr Issues Mol Biol. 2021 Dec;43(3):1606-1622. PMC8929128, F1

Potential mechanisms of vitamin D’s impact on inflammatory markers. Abbreviations: TNF-α, tumor necrosis factor α; TNFR1/2, TNF receptor-1/ TNF receptor-2; IκB-, the IκB kinase’; NFκB, nuclear factor kappa-light-chain-enhancer of activated B cells; SREBP1c, Sterol regulatory element-binding transcription factor 1c; 1,25(OH)2D3, calcitriol/1,25-dihydroxycholecalciferol; 25(OH)D3, Calcifediol/calcidiol; CYP27B1, cytochrome P450 family 27 subfamily B member 1; VDR, Vitamin D Receptor; VDRE, Vitamin D response element, RXR, retinoid X receptor; MCP-1, monocyte chemoattractant protein-1; CXCL1, chemokine (C-X-C motif) ligand 1; Th1, type 1 T helper cells; Th2, type 2 T helper cells; IL-10-, Interleukin 10; IL-6, Interleukin 6, IL-6R, Interleukin 6 receptor; PACAP, Pituitary adenylate cyclase-activating peptide; PAC1, activated GPIIb/IIIa complex; AOPP, Advanced oxidation protein products; Jak- Janus-activated kinases; PI3K/Akt, The phosphatidylinositol 3-kinase (PI3K)/protein kinase B (AKT) signaling pathway; mTORC1, mammalian target of rapamycin complex 1; eNOS, Endothelial Nitric Oxide Synthase; NO, nitric oxide; FAIM, Fas apoptotic inhibitory molecule 1.

Text mining of the figure suggests these Homo sapiens genes: VDR, FAIM, CYP27A1, CX3CL1
